Reactions and enzymes of one metabolic pathway
1. guanine15 in archaeal tRNA + preQ0 = preQ0 at position 15 of an archaeal tRNA + guanine
   enzyme: tRNA-guanine15 transglycosylase (EC 2.4.2.48)
   note: natural substrates, nucleotide
   ids: MetaCyc RXN-12144
2. preQ0 at position 15 of an archaeal tRNA + ammonium = archaeosine at position 15 of an archaeal tRNA
   enzyme:  (EC 2.6.1)
   note: natural substrates, nucleotide
   ids: MetaCyc RXN-19021
Gene names in square brackets are Swiss-Prot proteins with that EC number.

Pathway: archaeosine biosynthesis II (MetaCyc pathway; reactions matched in BKMS-react)